Ugt1a1 mouse PMID:33961837
GO-CAM causal activity model. Organism: Mus musculus.

Activities in causal order:
1. activity of Ugt1a1 [mutant phenotype: PMID 33961837]
   is causally upstream of or within liver development [mutant phenotype: PMID 33961837]

2. activity of Ugt1a1 [mutant phenotype: PMID 33961837]
   is causally upstream of or within step 3 (connective tissue replacement) [mutant phenotype: PMID 33961837]

3. connective tissue replacement
   occurs in: liver [PMID 33961837]
   fibrosis

4. activity of Ugt1a1 [mutant phenotype: PMID 33961837]
   is causally upstream of or within bilirubin conjugation [mutant phenotype: PMID 33961837]

5. activity of Ugt1a1 [mutant phenotype: PMID 33961837]
   is causally upstream of or within step 6 (pigment accumulation) [mutant phenotype: PMID 33961837]

6. pigment accumulation
   bilirubin

7. activity of Ugt1a1 [mutant phenotype: PMID 33961837]
   is causally upstream of or within protein phosphorylation [mutant phenotype: PMID 33961837]

8. activity of Ugt1a1 [mutant phenotype: PMID 33961837]
   is causally upstream of or within inflammatory response [mutant phenotype: PMID 33961837]

9. activity of Ugt1a1 [mutant phenotype: PMID 33961837]
   is causally upstream of or within step 10 (gene expression) [mutant phenotype: PMID 33961837]

10. gene expression
   occurs in: liver [PMID 33961837]
   α-SMA and Collagen I

11. activity of Ugt1a1 [mutant phenotype: PMID 33961837]
   is causally upstream of or within hepatic stellate cell activation [mutant phenotype: PMID 33961837]

12. activity of Ugt1a1 [mutant phenotype: PMID 33961837]
   is causally upstream of or within step 13 (cell activation) [mutant phenotype: PMID 33961837]

13. cell activation
   occurs in: Kupffer cell [PMID 33961837]

14. activity of Ugt1a1 [mutant phenotype: PMID 33961837]
   is causally upstream of or within canonical NF-kappaB signal transduction [mutant phenotype: PMID 33961837]

15. activity of Ugt1a1 [mutant phenotype: PMID 33961837]
   is causally upstream of or within step 16 (DNA damage response) [mutant phenotype: PMID 33961837]

16. DNA damage response
   occurs in: hepatocyte [PMID 33961837]

17. activity of Ugt1a1 [mutant phenotype: PMID 33961837]
   is causally upstream of or within step 18 (response to toxic substance) [mutant phenotype: PMID 33961837]

18. response to toxic substance
   unconjugated bilirubin

19. activity of Ugt1a1 [mutant phenotype: PMID 33961837]
   is causally upstream of or within step 20 (response to chemical) [mutant phenotype: PMID 33961837]

20. response to chemical
   Schisandrin B

Gene products: Ugt1a1